Pathway figure: Alkane biosynthesis pathway in eucaryotes (A) and proposed pathway in V
Paper: New Pathway for Long-Chain n-Alkane Synthesis via 1-Alcohol in Vibrio furnissii M1. Myong-Ok Park. J Bacteriol. 2005 Feb;187(4):1426-1429. PMC545631, F1

Caption: Alkane biosynthesis pathway in eucaryotes (A) and proposed pathway in V. furnissii M1 from the results of this study (B). The thin arrow indicates the pathway elucidated by this study.
